Causal activity model. Organism: Mus musculus.

1. activity of Megf8 [genetic interaction: PMID 32966817]
   is causally upstream of or within heart development [genetic interaction: PMID 32966817]
2. activity of Mgrn1 [genetic interaction: PMID 32966817]
   is causally upstream of or within heart development [genetic interaction: PMID 32966817]
3. activity of Megf8 [mutant phenotype: PMID 32966817]
   is causally upstream of or within protein ubiquitination [mutant phenotype: PMID 32966817]
4. activity of Mgrn1 [direct assay: PMID 32966817]
   is causally upstream of or within protein ubiquitination [direct assay: PMID 32966817]
5. activity of Megf8 [mutant phenotype: PMID 32966817]
   is causally upstream of or within smoothened signaling pathway [mutant phenotype: PMID 32966817]
6. activity of Mgrn1 [mutant phenotype: PMID 32966817]
   is causally upstream of or within smoothened signaling pathway [mutant phenotype: PMID 32966817]
7. protein binding, enabled by Megf8 [physical interaction: PMID 32966817]
8. protein binding, enabled by Mgrn1 [physical interaction: PMID 32966817]
Other statements:
- Megf8 (part of ubiquitin ligase complex) [direct assay: PMID 32966817]
- Mgrn1 (part of ubiquitin ligase complex) [direct assay: PMID 32966817]

Gene products: Megf8, Mgrn1

Model: Megf8, Mgrn1 mouse PMID:32966817